L-leucine biosynthesis in Saccharolobus islandicus (strain L.S.2.15 / Lassen #1) (Sulfolobus islandicus)

Class: Amino-acid biosynthesis

Sub-pathway: L-leucine from 3-methyl-2-oxobutanoate
Step 2 of 4: 3-isopropylmalate dehydratase small subunit, gene leuD (LS215_0288), UniProt C3MKR6, EC 4.2.1.33
  (2R,3S)-3-isopropylmalate = (2S)-2-isopropylmalate [RHEA:32287]
  Evidence for the pathway: by sequence model
